One subsystem of iRhto1108C (BioModels MODEL2408140001), a genome-scale metabolic model of an unnamed organism: 5 reactions and 5 genes.
The model assigns no subsystems; reactions are grouped by the KEGG pathway of their KEGG reaction, so a group may be only a fragment of its pathway.

1. serine O-acetyltransferase, EC 2.3.1.30
   acetyl-CoA + L-serine => O-acetyl-L-serine + CoA  (cytoplasm)
   Genes: rt6880
   KEGG R00586

2. cysteine synthase, EC 2.5.1.47
   O-acetyl-L-serine + hydrogen sulfide => acetate + L-cysteine  (cytoplasm)
   Genes: MCY1
   KEGG R00897

3. Sulfite oxidase, EC 1.8.3.1
   H2O + oxygen + sulphite => hydrogen peroxide + H+ + sulphate  (cytoplasm)
   Genes: rt8390
   KEGG R00533

4. sulfate adenylyltransferase, EC 2.7.7.4
   ATP + H+ + sulphate => 5'-adenylyl sulfate + diphosphate  (cytoplasm)
   Genes: MET3
   KEGG R00529

5. adenylyl-sulfate kinase, EC 2.7.1.25
   5'-adenylyl sulfate + ATP => ADP + H+ + 3'-phospho-5'-adenylyl sulfate  (cytoplasm)
   Genes: MET14
   KEGG R00509

Subsystem: Sulfur metabolism